Pathway figure: Depiction of Wnt Signaling Dysregulation in TNBC Cells When Compared to Healthy, Noncancerous Cells
Paper: PMC10976388
Possible Homo sapiens genes, matched automatically to the figure's text: LRP5, LRP6, APC, CTNNB1, FZD7, BCL9
